Organism: Nitrobacter hamburgensis (strain DSM 10229 / NCIMB 13809 / X14)

Sub-pathway: acetoacetate and fumarate from L-phenylalanine
Step 4 of 6: Homogentisate 1,2-dioxygenase, gene hmgA (Nham_0921), UniProt Q1QPR8, EC 1.13.11.5
  homogentisate + O2 = 4-maleylacetoacetate + H(+) [RHEA:15449]
  Cofactors: Fe cation
  Evidence for the pathway: by sequence model

Pathway: L-phenylalanine degradation (amino-acid degradation) in Nitrobacter hamburgensis (strain DSM 10229 / NCIMB 13809 / X14).
